MNXR183770: reaction in the MetaNetX namespace

Reaction: iron(III)-biliverdine-IX alpha (MNXM1100875) + Reduced flavin (MNXM728242) = Fe(2+) (MNXM1370983) + biliverdin IXalpha (MNXM416) + Flavin (MNXM729101)
Not balanced or not checked.

The same reaction in each source database:
- ModelSEED rxn40960: Reduced flavin + ferric biliverdine-IX alpha = Biliverdin + Fe+2 + Flavin
